Kinetic measurements of one enzymatic reaction
Mus musculus: With NAD(+) or NADP(+) as acceptor (EC 1.1.1), Akr1c21 (Q91WR5). Source: Mouse liver dihydrodiol dehydrogenases. Identity of the predominant and a minor form with 17 beta-hydroxysteroid dehydrogenase and aldehyde reductase (PMID 3276326).
  forward direction; tissue liver; pH 6, 25 °C; Vmax 1.267e-05 mol s^-1 g^-1, Km(Epiandrosterone) 8e-06 M, concentration(NADPH) 8e-05 M

Reaction: H+ + NADPH + Epiandrosterone <-> Unknown + NADP+ (SABIO-RK)
MetaNetX Reaction: MNXR130591